Benz(a)Anthracenes
Homo sapiens, Comparative Toxicogenomics Database, MeSH D001551

Benz(a)Anthracenes results in increased expression of mRNA:
- CYP1A1, CYP1A2, CYP1B1 (PMID 12107646)
